# Cbx1 (chromobox 1)

Organism: Mus musculus
Source: PhosphoSitePlus regulatory sites

Modified sites with a known effect (2):
- T51 phosphorylation: GFSDEDNtWEPEENL | domain Chromo | function: molecular association, regulation; intracellular localization | other binding: DNA (disrupted) | PMID 19657222
- S89 phosphorylation: GGKRKADsDSEDKGE | function: molecular association, regulation | process: chromatin organization, altered; cell growth, induced; cell differentiation, induced; transcription, altered | protein binding: KRTAP1-1 (induced) | PMID 34214177

Protein type: Transcription factor
UniProt: P83917
